Reaction: pyranose:acceptor oxidoreductase
KEGG reaction R07347

[Equation]
Pyranose + Acceptor <=> 2-Dehydropyranose + Reduced acceptor

[Compounds]
- Acceptor (C00028)
- Reduced acceptor (C00030)
- Pyranose (C15592)
- 2-Dehydropyranose (C15593)

[Enzymes]
- pyranose dehydrogenase (acceptor) (EC 1.1.99.29)
